An enzyme

Reaction
* NADP+ + nicotinate = nicotinate-adenine dinucleotide phosphate + nicotinamide (overall reaction)
* (1a) NADP+ = 2'-phospho-cyclic ADP-ribose + nicotinamide
* (1b) 2'-phospho-cyclic ADP-ribose + nicotinate = nicotinate-adenine dinucleotide phosphate

Reactions in KEGG
* NADP+ + Nicotinate <=> Nicotinamide + Nicotinic acid adenine dinucleotide phosphate (R00119)
* NADP+ <=> 2'-Phospho-cyclic ADP-ribose + Nicotinamide + H+ (R10631)
* 2'-Phospho-cyclic ADP-ribose + Nicotinate + H+ <=> Nicotinic acid adenine dinucleotide phosphate (R10632)

Substrates
* NADP+; nicotinate; 2'-phospho-cyclic ADP-ribose

Products
* nicotinate-adenine dinucleotide phosphate; nicotinamide; 2'-phospho-cyclic ADP-ribose

Pathways
* Nicotinate and nicotinamide metabolism (map00760)

Name of this enzyme: 2'-phospho-ADP-ribosyl cyclase/2'-phospho-cyclic-ADP-ribose transferase
EC 2.4.99.20
Class: Transferases > Glycosyltransferases > Transferring other glycosyl groups
Systematic name: NADP+:nicotinate ADP-ribosyltransferase
Also called: diphosphopyridine nucleosidase (ambiguous); CD38 (gene name); BST1 (gene name)

Comment
* This multiunctional enzyme catalyses both the removal of nicotinamide from NADP+, forming 2'-phospho-cyclic ADP-ribose, and the addition of nicotinate to the cyclic product, forming NAADP+, a calcium messenger that can mobilize intracellular Ca2+ stores and activate Ca2+ influx to regulate a wide range of physiological processes. In addition, the enzyme also catalyses EC 3.2.2.6, ADP-ribosyl cyclase/cyclic ADP-ribose hydrolase.

Orthologs
* ADP-ribosyl cyclase 1 (CD38, K01242): human BST1, CD38
* ADP-ribosyl cyclase 2 (BST1, CD157, K18152): human BST1

History
* EC 2.4.99.20 created 2014

References
* Chini EN et al. CD38 is the major enzyme responsible for synthesis of nicotinic acid-adenine dinucleotide phosphate in mammalian tissues. Biochem J 362:125-30 (2002) PMID:11829748
* Moreschi I et al. NAADP+ synthesis from cADPRP and nicotinic acid by ADP-ribosyl cyclases. Biochem Biophys Res Commun 345:573-80 (2006) PMID:16690024
